Crocetin (cpd05495) in ModelSEED biochemistry

formula C20H22O4, charge -2, mass 326.0; SMILES CC(/C=C/C=C(\C)C(=O)[O-])=C\C=C\C=C(C)\C=C\C=C(/C)C(=O)[O-]; InChIKey PANKHBYNKQNAHN-MQQNZMFNSA-L

Synonyms: (2E,4E,6E,8E,10E,12E,14E)-2,6,11,15-tetramethylhexadeca-2,4,6,8,10,12,14-heptaenedioate; 8,8'-Diapocarotene-8,8'-dioic acid; 8,8'-diapo-8,8'-carotenedioate; 8,8'-diapo-psi,psi-carotenedioate; 8,8'-diapocarotene-8,8'-dioate; 8,8'-diapocarotene-8,8'-dioic acid; 8,8'-diapocarotenedioate; crocetin dianion

KEGG C08588; MetaCyc CPD-8662; ChEBI 62767

Formed in:
- 2 H2O + Crocetin dialdehyde + Acceptor <=> 4 H+ + Crocetin + Donor-H2 (rxn24944, EC 1.2.99.3)
- 2 H2O + Crocetin dialdehyde + 2 Acceptor <=> 2 H+ + Crocetin + 2 Donor-H2 (rxn44745)
Consumed in:
- UDP-glucose + Crocetin <=> UDP + beta-D-Glucosyl crocetin (rxn16601, EC 2.4.1.271)
- Crocetin + 4 UDP-GLUCOSE <=> 4 UDP + 2 H+ + Crocin (rxn22722, EC 2.4.1.271)
- Crocetin + UDP-GLUCOSE <=> UDP + beta-D-Glucosyl crocetin (rxn24945, EC 2.4.1.271)
- 4 UDP-glucose + Crocetin <=> 4 UDP + 2 H+ + Crocin (rxn37151, EC 2.4.1.271)